Data on one enzyme class from the literature (BRENDA) (part 4 of 7)

Metals and ions (continued):
- Ni2+ (the active site has a characteristic bis(micro-thiolato)NiFe unit, where the Ni atom and the Fe atom are bridged by an undetermined oxygen-bearing ligand. This ligand probably derives from the aqueous solvent and is therefore most likely to be H2O, OH- or O2-. A NiFe or NiRu complex are not able to activate H2 when coordinated with an CH3CN ligand, thus a highly labile ligand that is simultaneously able to act as a Lewis base for the heterolytic activation of H2 is crucial to the action of H2ase. The CH3CN-coordinated Ni(II)Fe(II) complex is unstable in the presence of water and decomposed to the Ni(II) complex and the Fe(II) complex via the Fe-S bond cleavage in water. In order to synthesise H2O-coordinated NiFe complexes in aqueous media, the Lewis acidity of the Fe centre must be increased to form strong Fe-S bonds. Thus, organometallic ligands with a back-donating character to form Fe-C bonds are required); Megalodesulfovibrio gigas [Ichikawa 2009]
- selenium ([NiFeSe]-hydrogenase); Desulfomicrobium baculatum [Parkin 2008]
- Sulfide (10 atoms labile sulfide per mol enzyme); Desulfovibrio multispirans [Czechowski 1984]
- Sulfide (10.8 mol acid labile sulfur per mol of enzyme); Methanosarcina barkeri [Meuer 1999]
- Sulfide (12 atoms acid labile sulfur atoms per mol enzyme); Desulfovibrio vulgaris [Hatchikian 1995]
- Sulfide (14.4 atoms per molecule); Desulfovibrio desulfuricans [Hatchikian 1992]
- Sulfide (24 g acid labile sulfide per 185 g enzyme); Pyrococcus furiosus [Bryant 1989]
- Sulfide (7.2 mol labile sulfide per enzyme); Afipia carboxidovorans [Santiago 1997]
- Sulfide (9.1 mol per mol enzyme, iron-sulfur protein); Escherichia coli [Sawers 1986]

Activators (+):
- activity increases up to 2.5fold during incubation at 50°C under H2; Hydrogenophaga sp. [Yoon 2009]
- front velocity increases as the overall enzyme concentration (and hence the concentration of the autocatalyst form of the enzyme) is increased; Thiocapsa roseopersicina [Bodo 2009]
- guanosine triphosphate does not improve hydrogenase maturation; Chlamydomonas reinhardtii [Kuchenreuther 2009]
- nitrosyl complexes reduce at potentials that are ca. 1 V milder than their carbonyl counterparts, NO+ forms diiron dithiolates that are not isostructural with the corresponding carbonyl complexes and that display enhanced Lewis acidity; synthetic construct [Olsen 2008]
- tyrosine enhances in vitro maturation of HydA1 hydrogenase. Tyrosine has the most significant effect on overall HydA1 activities. Cysteine enhances in vitro maturation of HydA1 hydrogenase. Cysteine has the most significant effect on early HydA1 activities; Chlamydomonas reinhardtii [Kuchenreuther 2009]
- 3,4-dihydroxy-L-phenylalanine (substitutes for tyrosine to stimulate in vitro HydA1 activation, improves HydA1 maturation 4fold); Chlamydomonas reinhardtii [Kuchenreuther 2009]
- demethylmenaquinone; Escherichia coli [Pinske 2015]
- HoxL (the auxiliary protein HoxL participates specifically in the maturation of the large subunit of the enzyme. It is essential for H2-oxidizing activity and enzyme-driven growth on H2. HoxL acts as a specific chaperone assisting the transfer of the Fe(CN-)2CO cofactor intermediate from the Hyp machinery to the enzyme); Cupriavidus necator H16 [Ludwig 2009]
- HoxV (the auxiliary protein HoxL participates specifically in the maturation of the large subunit of the enzyme. It is essential for H2-oxidizing activity and enzyme-driven growth on H2. HoxV functions as a scaffold delivering the Fe(CN-)2CO moiety to the precursor of the large subunit pre-HoxG of the enzyme); Cupriavidus necator H16 [Ludwig 2009]
- HydE (can coordinate variable amounts of Fe and sulfide); Thermotoga maritima [Pilet 2009]
- HydE (from Clostridium acetobutylicum extracts, activation of HydADELTAEFG requires the presence of a preformed [4Fe-4S] cluster on HydA); Chlamydomonas reinhardtii [Mulder 2009]
- HydE (is required to synthesize and assemble the active site utilizing Escherichia coli metabolites); Clostridium acetobutylicum [Pilet 2009]
- HydEF (maturase, role in biosynthesis of the active site. HydEF and hydG, coexpressed with the structural genes hydA1 and hydA2 in Escherichia coli lead to active [FeFe]-hydrogenase); Chlamydomonas reinhardtii [Pilet 2009]
- HydF; Thermotoga maritima [Pilet 2009]
- HydF (from Clostridium acetobutylicum extracts, activation of HydADELTAEFG requires the presence of a preformed [4Fe-4S] cluster on HydA); Chlamydomonas reinhardtii [Mulder 2009]
- HydF (is required to synthesize and assemble the active site utilizing Escherichia coli metabolites); Clostridium acetobutylicum [Pilet 2009]
- HydG (from Clostridium acetobutylicum extracts, activation of HydADELTAEFG requires the presence of a preformed [4Fe-4S] cluster on HydA); Chlamydomonas reinhardtii [Mulder 2009]
- HydG (is required to synthesize and assemble the active site utilizing Escherichia coli metabolites); Clostridium acetobutylicum [Pilet 2009]
- HydG (maturase, role in biosynthesis of the active site); Desulfovibrio vulgaris [Pilet 2009]
- HydG (maturase, role in biosynthesis of the active site. HydEF and hydG, coexpressed with the structural genes hydA1 and hydA2 in Escherichia coli lead to active [FeFe]-hydrogenase); Chlamydomonas reinhardtii [Pilet 2009]
- HypB (accessory protein HypB is necessary for the production of active hydrogenase); Escherichia coli [Dias 2008]
- HypC (is essential for cofactor assembly); Cupriavidus necator H16 [Ludwig 2009]
- menaquinone; Escherichia coli [Pinske 2015]
- S-adenosyl methionine (exogenous S-adenosyl methionine stimulates in vitro hydrogenase activation, but does not individually enhance hydrogenase activation. 2 mM increases hydrogenase activity 4fold); Chlamydomonas reinhardtii [Kuchenreuther 2009]
- Sulfide (1 mM increases hydrogenase activity 4fold, is not sufficient to increase hydrogenase activities without S-adenosyl methionine and the standard 20 L-amino acids); Chlamydomonas reinhardtii [Kuchenreuther 2009]

Inhibitors (-):
- front velocity decreases on increase of the electron acceptor benzyl viologen concentration at all measured hydrogenase concentrations; Thiocapsa roseopersicina [Bodo 2009]
- immobilization of synthetic analogues of the [FeFe]H2ase active site on polyethyleneglycol-rich polystyrene beads; synthetic construct [Green 2009]
- is oxygen-tolerant; Cupriavidus necator H16 [Saggu 2009, Ludwig 2009]
- isomerization of the terminal hydride is inhibited both by the basicity of the Fe2 complex as well as by the steric size of the dithiolate in the models. In the enzyme, terminal-bridge isomerization may also be inhibited by hydrogen bonding between CNdistal and a epsilon-ammonium center of a nearby, highly conserved lysine residue; synthetic construct [Barton 2008]
- loss of Fe-Fe distances in protein purified under mildly oxidizing conditions, partial degradation of the H-cluster; Chlamydomonas reinhardtii [Stripp 2009]
- not inhibited by CO; Escherichia coli [Forzi 2007]
- 1-ethyl-3-(3-dimethylaminopropyl) carbodiimide (8 residues modified by 0.5 mM in the presence of 30 mM nitrotyrosine ethylester); Tetraselmis sp. KSN-2002 [Bhosale 2007]
- 5-5'dithiobis-(2-nitrobenzoate) (chemical modification of cysteine residues, 8 residues modified by 0.5 mM. 16 residues modified in the presence of 2% sodium dodecyl sulfate. 20 residues modified by 1 mM and in the presence of urea, EDTA, NaBH4); Tetraselmis sp. KSN-2002 [Bhosale 2007]
- Carbonyl cyanide m-chlorophenylhydrazone; Escherichia coli [Pinske 2015]
- Cd2+ (reversible inhibition); Lamprobacter modestohalophilus [Zadvorny 2004]
- CO; Desulfovibrio desulfuricans, Allochromatium vinosum, Methanocaldococcus jannaschii [Hatchikian 1992, Lamle 2005, Long 2007, Hiromoto 2009]
- CO (50% inhibition at 7.5% CO in the gas phase); Methanosarcina barkeri [Meuer 1999]
- CO (CO is a competitive inhibitor with respect to H2); Methanocaldococcus jannaschii [Shima 2008]
- CO (binds irreversibly, hydrogenase I has a lower affinity for CO than hydrogenase II); Clostridium pasteurianum [Adams 1987]
- CO (binds terminally to the distal iron center); Desulfovibrio vulgaris, Desulfovibrio vulgaris str. Hildenborough [Tye 2008]
- CO (bond length alterations after incubation of HydA1 with CO and H2, related to structural and oxidation state changes at the catalytic Fe atoms, e.g., to the binding of an exogenous CO at 2FeH in CO-inhibited enzyme); Chlamydomonas reinhardtii [Stripp 2009]
- CO (competitive inhibition); Allochromatium vinosum [George 2004]
- CO (noncompetitive vs. oxidized methyl viologen, competitive vs. H2); Lamprobacter modestohalophilus [Zadvorny 2004]
- CO (reversible inhibition); Anabaena sp., Crocosphaera watsonii, Cronbergia siamensis SAG 11.82, Gloeothece sp., Lyngbya aestuarii, Nostoc sp., Trichodesmium erythraeum [Ghirardi 2007]
- CO (the bis(PMe3) nitrosyl complexes readily undergo CO substitution to give the (PMe3)3 derivatives); synthetic construct [Olsen 2008]
- CO (weak, reversible, competitive); Trichormus variabilis [Serebryakova 1996]
- Cr3+ (weak inhibition); Desulfomicrobium norvegicum, Desulfovibrio vulgaris [Chardin 2003]
- Cr6+ (0.03 mM, complete inhibition of methyl viologen reduction); Desulfomicrobium norvegicum [Chardin 2003]
- Cr6+ (0.1 mM, complete inhibition of methyl viologen reduction); Desulfovibrio vulgaris [Chardin 2003]
- Cu2+ (65% loss of activity after 2 min at 0.005 mM, complete inhibition at 0.1 mM in the presence of ascorbate, no inhibition observed without ascorbate); Desulfovibrio desulfuricans [Hatchikian 1992]
- Cu2+ (95% inhibition at 0.1 mM); Escherichia coli [Sawers 1986]
- Cu2+ (complete inhibition at 1 mM); Hydrogenibacillus schlegelii [Aono 1993]
- cyanide; Methanocaldococcus jannaschii [Hiromoto 2009]
- diethyldicarbonate (65% loss of activity 6 mM); Desulfovibrio desulfuricans [Hatchikian 1992]
- H2 (inhibits hydrogen production); Desulfovibrio desulfuricans [Parkin 2006]
- Hg2+ (complete inhibition at 1 mM); Hydrogenibacillus schlegelii [Aono 1993]
- Mg2+ (reversible inhibition); Lamprobacter modestohalophilus [Zadvorny 2004]
- MoO42- (inhibition of sulfate reduction by molybdate inhibited the overall oxidation of hydrogen but still facilitates an equilibrium isotope exchange reaction with water. Resulting delta2H-values of H2 correspond to theoretical thermodynamic isotope equilibria); Desulfovibrio vulgaris [Loeffler 2019]
- N-bromosuccinimide (complete inactivation at 10 mM, 20% inactivation at 0.1 mM); Escherichia coli [Sawers 1986]
- Ni2+ (competitive vs. Oxidized methyl viologen); Lamprobacter modestohalophilus [Zadvorny 2004]
- nitrite (70% loss of activity after 2 min at 0.04 mM); Desulfovibrio desulfuricans [Hatchikian 1992]
- NO; Thermodesulfobacterium thermophilum [Fauque 1992]
- O2; Escherichia coli [Flanagan 2016]
- O2 (competitive inhibitor, irreversible inhibition); Clostridium acetobutylicum [Hambourger 2008]
- O2 (enzyme is quite stable under air atmosphere, half-life of activity is ca. 48 h at 4°C, inactivation is irreversible); Hydrogenophaga sp. [Yoon 2009]
- O2 (exhibits 80% residual activity after exposure to air for 24 h, decreases to 75% and 37% after 48 and 72 h exposures, respectively. After a 96 h exposure, activity is undetectable. The enzyme is oxygen sensitive); Persephonella hydrogeniphila [Nishimura 2009]
- O2 (maintains 100% of its initial activity after a 48 h exposure to air, after 120 and 168 h exposures, the residual activities are 90% and 75%, respectively. It is very tolerant to oxygen); Aeropyrum camini [Nishimura 2009]
- O2 (non competitive versus methylene blue, uncompetitive versus H2, reversibility is time-dependent, inhibition is protected by H2); Azotobacter vinelandii [Seefeldt 1989]
- O2 (reacts with the enzyme, reversibly, causing inactivation. Although traces of O2 (less than 1%) rapidly and completely remove H2 oxidation activity, the enzyme sustains partial activity for H2 production even in the presence of 1% O2 in the atmosphere. O2 tolerance of the [NiFeSe]-hydrogenase is greater at higher temperature); Desulfomicrobium baculatum [Parkin 2008]
- O2 (reversible); Pyrococcus furiosus [Bryant 1989]
- O2 (reversible inactivation; reversible inhibition); Allochromatium vinosum [George 2004]
- O2 (reversible inhibition); Anabaena sp., Crocosphaera watsonii, Cronbergia siamensis SAG 11.82, Gloeothece sp., Lyngbya aestuarii, Nostoc sp., Trichodesmium erythraeum [Ghirardi 2007]
- O2 (the direct interaction of the [2Fe]H subsite with dioxygen is an exothermic and specific reaction in which O2 most favorably binds in an end-on manner to the distal iron. Irreversibility of dioxygen-induced enzyme inactivation by water release and degradation of the ligand environment of the H-cluster); Clostridium pasteurianum [Stiebritz 2009]
- O2 (the enzyme is irreversibly inhibited under aerobic conditions); Methanocaldococcus jannaschii [Shima 2008]

Ki:
- 0.00016 mM for CO; Desulfovibrio desulfuricans [Hatchikian 1992]
- 0.0025 mM for O2 (membrane-associated enzyme); Azotobacter vinelandii [Seefeldt 1989]
- 0.0055 mM for O2 (purified enzyme); Azotobacter vinelandii [Seefeldt 1989]
- 0.007 mM for CO (30°C, pH 7.0); Lamprobacter modestohalophilus [Zadvorny 2004]
- 0.0355 mM for CO; Trichormus variabilis [Serebryakova 1996]
- 0.16 mM for Ni2+ (30°C, pH 9.0); Lamprobacter modestohalophilus [Zadvorny 2004]
- 1.35 mM for Ni2+ (30°C, pH 7.0); Lamprobacter modestohalophilus [Zadvorny 2004]

KM:
- Km for various electron donors; Pyrococcus furiosus [Ma 2000]
- 0.000047 mM for H2 (apparent value, pH and temperature not specified in the publication); Streptomyces sp. [Constant 2010]
- 0.0004 mM for H2 (at pH 5.5, 10°C); Cupriavidus necator [Cracknell 2009]
- 0.001 mM for H2; Azotobacter vinelandii [Seefeldt 1989]
- 0.001 mM for H2 (at pH 5.5, 20°C); Cupriavidus necator [Cracknell 2009]
- 0.001 mM for oxidized ferredoxin; Methanosarcina barkeri [Meuer 1999]
- 0.002 mM for H2; Escherichia coli [Sawers 1986]
- 0.0045 mM for benzyl viologen; Escherichia coli [Sawers 1986]
- 0.005 mM for H2; Methanosarcina barkeri [Meuer 1999]
- 0.006 mM for H2 (at pH 4.5, 30°C); Cupriavidus necator [Cracknell 2009]
- 0.006 mM for H2 (at pH 5.5, 30°C); Cupriavidus necator [Cracknell 2009]
- 0.0075 mM for reduced ferredoxin; Methanosarcina barkeri [Meuer 1999]
- 0.008 mM for H2 (at pH 5.0, 30°C); Cupriavidus necator [Cracknell 2009]
- 0.01 mM for H2 (at pH 6.5, 30°C); Cupriavidus necator [Cracknell 2009]
- 0.01 mM for methylenetetrahydromethanopterin (at pH 6.0 and 25°C); Methanocaldococcus jannaschii [Vogt 2008]
- 0.0113 mM for H2; Trichormus variabilis [Serebryakova 1996]
- 0.015 mM for H2 (at pH 6.0, 30°C); Cupriavidus necator [Cracknell 2009]
- 0.016 mM for Cr6+ (pH 7.0); Desulfovibrio vulgaris, Solidesulfovibrio fructosivorans [Chardin 2003]
- 0.017 mM for oxidized methylene blue; Azotobacter vinelandii [Seefeldt 1989]
- 0.021 mM for Cr6+ (pH 7.0); Desulfomicrobium norvegicum [Chardin 2003]
- 0.024 mM for H2 (at pH 5.5, 40°C); Cupriavidus necator [Cracknell 2009]
- 0.025 mM for oxidized methylene blue (pH 7.0, 30°C); Hydrogenophaga sp. [Yoon 2009]
- 0.055 mM for oxidized methyl viologen (purified enzyme); Trichormus variabilis [Serebryakova 1996]
- 0.055 mM for oxidized methyl viologen (purified enzyme, at pH 8.0 and 30°C); Trichormus variabilis [Serebryakova 1996]
- 0.08 mM for H2 (with methylene blue as electron acceptor); Pyrococcus furiosus [Bryant 1989]
- 0.128 mM for NAD+; Pyrococcus furiosus [Ma 2000]
- 0.17 mM for oxidized methyl viologen (cell free extract); Trichormus variabilis [Serebryakova 1996]
- 0.17 mM for oxidized methyl viologen (cell-free extract, at pH 8.0 and 30°C); Trichormus variabilis [Serebryakova 1996]
- 0.41 mM for H2 (with methyl viologen as electron acceptor); Desulfovibrio multispirans [Czechowski 1984]
- 1.78 mM for benzyl viologen (pH 7.0, 30°C); Hydrogenophaga sp. [Yoon 2009]
- 1.9 mM for H2 (with methyl viologen as electron acceptor); Pyrococcus furiosus [Bryant 1989]
- 12.5 mM for methyl viologen (pH 7.0, 30°C); Hydrogenophaga sp. [Yoon 2009]
- 25 mM for H2; Cupriavidus necator [Bernhard 2001]
- 300 mM for oxidized methionaquinone; Hydrogenobacter thermophilus [Ishii 2000]

kcat:
- turnover number for various electron donors; Pyrococcus furiosus [Ma 2000]
- 0.09 s-1 for Cr6+ (pH 7.0); Solidesulfovibrio fructosivorans [Chardin 2003]
- 0.23 s-1 for Cr6+ (pH 7.0); Desulfomicrobium norvegicum [Chardin 2003]
- 1.3 s-1 for Cr6+ (pH 7.0); Desulfovibrio vulgaris [Chardin 2003]
- 1500-9000 s-1 for Abz-VAA (NiFe hydrogenase attached to a pyrolytic graphite electrode); Allochromatium vinosum [George 2004]
- 20 s-1 for methyl viologen (pH 7.0, 30°C); Hydrogenophaga sp. [Yoon 2009]
- 240 s-1 for benzyl viologen (pH 7.0, 30°C); Hydrogenophaga sp. [Yoon 2009]
- 48.3 s-1 for methionaquinone; Hydrogenobacter thermophilus [Ishii 2000]
- 560 s-1 for methylene blue (pH 7.0, 30°C); Hydrogenophaga sp. [Yoon 2009]

kcat/KM:
- 1.6 mM-1 s-1 for methyl viologen (pH 7.0, 30°C); Hydrogenophaga sp. [Yoon 2009]
- 135 mM-1 s-1 for benzyl viologen (pH 7.0, 30°C); Hydrogenophaga sp. [Yoon 2009]
- 22400 mM-1 s-1 for methylene blue (pH 7.0, 30°C); Hydrogenophaga sp. [Yoon 2009]

Specific activity:
- evaluation of hydrogenase activities in Enterobacter aerogenes with respect to H2 evolution and its uptake by using intact cells and appropriate surfactants; Klebsiella aerogenes [Ren 2005]
- specific activities with various electron donors; Pyrococcus furiosus, Desulfovibrio desulfuricans [Ma 2000, Hatchikian 1992]
- 0.008 µmol/min/mg (hydrogen uptake specific activity of the hydrogenase 3 lacking mutant enzyme HD705/pBS(Kan), using methyl viologen as a substrate); Escherichia coli [Maeda 2007]
- 0.035 µmol/min/mg (hydrogen uptake specific activity of the wild type enzyme, using methyl viologen as a substrate); Escherichia coli [Maeda 2007]
- 0.0613 µmol/min/mg; Hydrogenobacter thermophilus [Ishii 2000]
- 0.107 µmol/min/mg (crude extract); Tetraselmis sp. KSN-2002 [Bhosale 2007]
- 0.4-0.7 µmol/min/mg (H2 evolution); Hydrogenibacillus schlegelii [Aono 1993]
- 0.942 µmol/min/mg; Cupriavidus necator [Bernhard 2001]
- 1.92 µmol/min/mg (methyl viologen reduction by H2); Thermoanaerobacterium saccharolyticum [Shaw 2009]
- 10.6 µmol/min/mg; Escherichia coli [Sawers 1986]
- 1078 µmol/min/mg (after 152fold purification, at 55°C, pH 7.0, using phenazine methosulfate as electron acceptor); Hydrogenimonas thermophila [Nishimura 2010]
- 110 µmol/min/mg (purified enzyme); Hydrogenophaga sp. [Yoon 2009]
- 114 µmol/min/mg (acceptor methyl viologen); Acidianus ambivalens [Laska 2003]
- 14.6 µmol/min/mg (purified enzyme, proton reduction activity); Aeropyrum camini [Nishimura 2009]
- 14.8 µmol/min/mg (2.4fold purified enzyme, hydrogen oxidation activity); Aeropyrum camini [Nishimura 2009]
- 150 µmol/min/mg (at pH 6.0 and 25°C); Methanocaldococcus jannaschii [Vogt 2008]
- 161 µmol/min/mg (Cr6+ reduction); Desulfomicrobium norvegicum [Chardin 2003]
- 173-178 µmol/min/mg; Afipia carboxidovorans [Santiago 1997]
- 2 µmol/min/mg (crude extract, at 55°C, pH 7.0, using methylene blue as electron acceptor); Hydrogenimonas thermophila [Nishimura 2010]
- 205 µmol/min/mg (H2 uptake); Desulfomicrobium norvegicum [Chardin 2003]
- 230 µmol/min/mg (H2 evolution); Desulfovibrio vulgaris [Hatchikian 1995]
- 285 µmol/min/mg; Hydrogenobacter thermophilus [Ishii 2000]
- 30 µmol/min/mg (after 152fold purification, at 55°C, pH 7.0, using dichloroindophenol as electron acceptor); Hydrogenimonas thermophila [Nishimura 2010]
- 300 µmol/min/mg; Allochromatium vinosum [George 2004]
- 300 µmol/min/mg (acceptor benzyl viologen); Allochromatium vinosum [George 2004]
- 332 µmol/min/mg (H2 uptake); Desulfovibrio vulgaris [Hatchikian 1995]
- 344 µmol/min/mg (after 152fold purification, at 55°C, pH 7.0, using methylene blue as electron acceptor); Hydrogenimonas thermophila [Nishimura 2010]
- 360 µmol/min/mg; Pyrococcus furiosus [Bryant 1989]
- 40 µmol/min/mg (CO treated); Chlamydomonas reinhardtii [Stripp 2009]
- 484 µmol/min/mg (after 152fold purification, at 80°C, pH 7.0, using methylene blue as electron acceptor); Hydrogenimonas thermophila [Nishimura 2010]
- 50 µmol/min/mg; Persephonella hydrogeniphila [Nishimura 2009]
- 50 µmol/min/mg (467fold purified enzyme); Tetraselmis sp. KSN-2002 [Bhosale 2007]
- 50 µmol/min/mg (reduction of ferredoxin); Methanosarcina barkeri [Meuer 1999]
- 50000 µmol/min/mg (H2 uptake); Desulfovibrio vulgaris [Chardin 2003]
- 55 µmol/min/mg (after 152fold purification, at 55°C, pH 7.0, using methyl viologen as electron acceptor); Hydrogenimonas thermophila [Nishimura 2010]
- 590 µmol/min/mg (HydA1ox); Chlamydomonas reinhardtii [Stripp 2009]
- 620 µmol/min/mg (H2 treated); Chlamydomonas reinhardtii [Stripp 2009]
- 624 µmol/min/mg (acceptor 2,3-dimethylnaphthoquinol); Acidianus ambivalens [Laska 2003]
- 650 µmol/min/mg (HydA1red); Chlamydomonas reinhardtii [Stripp 2009]
- 7680 µmol/min/mg (Cr6+ reduction); Desulfovibrio vulgaris [Chardin 2003]
- 783 µmol/min/mg (H2 uptake); Thermodesulfobacterium thermophilum [Fauque 1992]
- 792 µmol/min/mg; Desulfovibrio multispirans [Czechowski 1984]
- 80 µmol/min/mg (Cr6+ reduction); Solidesulfovibrio fructosivorans [Chardin 2003]
- 80 µmol/min/mg (H2 uptake); Solidesulfovibrio fructosivorans [Chardin 2003]
- 84 µmol/min/mg (H2 oxidation); Hydrogenibacillus schlegelii [Aono 1993]
- 90 µmol/min/mg (H2 formation with reduced ferredoxin); Methanosarcina barkeri [Meuer 1999]

Enzyme: EC 1.12.99.6: hydrogenase (acceptor).

References:
[Adams 1987] Adams, M.W.W. The mechanisms of hydrogen activation and carbon monoxide binding by hydrogenase I and hydrogenase II of Clostridium pasteurianum (1987), J. Biol. Chem., 262, 15054-15061.
[Aono 1993] Aono, S.; Kamachi, T.; Okura, I. Characterization and thermostability of a membrane-bound hydrogenase from a thermophilic hydrogen oxidizing bacterium, Bacillus schlegelii (1993), Biosci. Biotechnol. Biochem., 57, 1177-1179.
[Bernhard 2001] Bernhard, M.; Buhrke, T.; Bleijlevens, B.; De Lacey, A.L.; Fernandez, V.M.; Albracht, S.P.J.; Friedrich, B. The H2 sensor of Ralstonia eutropha. Biochemical characteristics, spectroscopic properties, and its interaction with a histidine protein kinase (2001), J. Biol. Chem., 276, 15592-15597.
[Bryant 1989] Bryant, F.O.; Adams, M.W.W. Characterization of hydrogenase from the hyperthermophilic archaebacterium, Pyrococcus furiosus (1989), J. Biol. Chem., 264, 5070-5079.
[Czechowski 1984] Czechowski, M.H.; He, S.H.; Nacro, M.; DerVartanian, D.V.; Peck, H.D., Jr.; LeGall, J. A cytoplasmic nickel-iron hydrogenase with high specific activity from Desulfovibrio multispirans sp. n., a new species of sulfate reducing bacterium (1984), Biochem. Biophys. Res. Commun., 125, 1025-1032.
[Fauque 1992] Fauque, G.; Czechowski, M.; Berlier, Y.M.; Lespinat, P.A.; LeGall, J.; Moura, J.J.G. Partial purification and characterization of the first hydrogenase isolated from a thermophilic sulfate-reducing bacterium (1992), Biochem. Biophys. Res. Commun., 184, 1256-1260.
[Hatchikian 1995] Hatchikian, E.C.; Forget, N.; Bernadac, A.; Alazard, D.; Ollivier, B. Involvement of a single periplasmic hydrogenase for both hydrogen uptake and production in some Desulfovibrio species (1995), Res. Microbiol., 146, 129-141.
[Ishii 2000] Ishii, M.; Takishita, S.; Iwasaki, T.; Peerapornpisal, Y.; Yoshino, J.I.; Kodama, T.; Igarashi, Y. Purification and characterization of membrane-bound hydrogenase from Hydrogenobacter thermophilus strain TK-6, an obligately autotrophic, thermophilic, hydrogen-oxidizing bacterium (2000), Biosci. Biotechnol. Biochem., 64, 492-502.
[Ma 2000] Ma, K.; Weiss, R.; Adams, M.W.W. Characterization of hydrogenase II from the hyperthermophilic archaeon Pyrococcus furiosus and assessment of its role in sulfur reduction (2000), J. Bacteriol., 182, 1864-1871.
[Hatchikian 1992] Hatchikian, E.C.; Forget, N.; Fernandez, V.M.; Williams, R.; Cammack, R. Further characterization of the [iron]-hydrogenase from Desulfovibrio desulfuricans ATCC 7757 (1992), Eur. J. Biochem., 209, 357-365.
[Meuer 1999] Meuer, J.; Bartoschek, S.; Koch, J.; Kunkel, A.; Hedderich, R. Purification and catalytic properties of Ech hydrogenase from Methanosarcina barkeri (1999), Eur. J. Biochem., 265, 325-335.
[Seefeldt 1989] Seefeldt, L.C.; Arp, D.J. Oxygen effects on the nickel- and iron-containing hydrogenase from Azotobacter vinelandii (1989), Biochemistry, 28, 1588-1596.
[Serebryakova 1996] Serebryakova, L.T.; Medina, M.; Zorin, N.A.; Gogotov, I.N.; Cammack, R. Reversible hydrogenase of Anabaena variabilis ATCC 29413. Catalytic properties and characterization of redox centers (1996), FEBS Lett., 383, 79-82.
[Sawers 1986] Sawers, R.G.; Boxer, D.H. Purification and properties of membrane-bound hydrogenase isoenzyme 1 from anaerobically grown Escherichia coli K12 (1986), Eur. J. Biochem., 156, 265-275.
[Santiago 1997] Santiago, B.; Meyer, O. Purification and molecular characterization of the H2 uptake membrane-bound NiFe-hydrogenase from the carboxidotrophic bacterium Oligotropha carboxidovorans (1997), J. Bacteriol., 179, 6053-6060.
[Chardin 2003] Chardin, B.; Giudici-Orticoni, M.T.; De Luca, G.; Guigliarelli, B.; Bruschi, M. Hydrogenases in sulfate-reducing bacteria function as chromate reductase (2003), Appl. Microbiol. Biotechnol., 63, 315-321.
[George 2004] George, S.J.; Kurkin, S.; Thorneley, R.N.; Albracht, S.P. Reactions of H2, CO, and O2 with active [NiFe]-hydrogenase from Allochromatium vinosum. A stopped-flow infrared study (2004), Biochemistry, 43, 6808-6819.
[Zadvorny 2004] Zadvorny, O.A.; Zorin, N.A.; Gogotov, I.N.; Gorlenko, V.M. Properties of stable hydrogenase from the purple sulfur bacterium Lamprobacter modestohalophilus (2004), Biochemistry, 69, 164-169.
[Lamle 2005] Lamle, S.E.; Albracht, S.P.; Armstrong, F.A. The mechanism of activation of a [NiFe]-hydrogenase by electrons, hydrogen, and carbon monoxide (2005), J. Am. Chem. Soc., 127, 6595-6604.
[Laska 2003] Laska, S.; Lottspeich, F.; Kletzin, A. Membrane-bound hydrogenase and sulfur reductase of the hyperthermophilic and acidophilic archaeon Acidianus ambivalens (2003), Microbiology, 149, 2357-2371.
[Ren 2005] Ren, Y.; Xing, X.H.; Zhang, C.; Gou, Z. A simplified method for assay of hydrogenase activities of H2 evolution and uptake in Enterobacter aerogenes (2005), Biotechnol. Lett., 27, 1029-1033.
[Parkin 2006] Parkin, A.; Cavazza, C.; Fontecilla-Camps, J.C.; Armstrong, F.A. Electrochemical investigations of the interconversions between catalytic and inhibited states of the [FeFe]-hydrogenase from Desulfovibrio desulfuricans (2006), J. Am. Chem. Soc., 128, 16808-16815.
[Long 2007] Long, M.; Liu, J.; Chen, Z.; Bleijlevens, B.; Roseboom, W.; Albracht, S.P. Characterization of a HoxEFUYH type of [NiFe] hydrogenase from Allochromatium vinosum and some EPR and IR properties of the hydrogenase module (2007), J. Biol. Inorg. Chem., 12, 62-78.
[Ghirardi 2007] Ghirardi, M.L.; Posewitz, M.C.; Maness, P.; Dubini, A.; Yu, J.; Seibert, M. Hydrogenases and hydrogen photoproduction in oxygenic photosynthetic organisms (2007), Annu. Rev. Plant Biol., 58, 71-91.
[Maeda 2007] Maeda, T.; Sanchez-Torres, V.; Wood, T.K. Escherichia coli hydrogenase 3 is a reversible enzyme possessing hydrogen uptake and synthesis activities (2007), Appl. Microbiol. Biotechnol., 76, 1035-1042.
[Forzi 2007] Forzi, L.; Hellwig, P.; Thauer, R.K.; Sawers, R.G. The CO and CN(-) ligands to the active site Fe in [NiFe]-hydrogenase of Escherichia coli have different metabolic origins (2007), FEBS Lett., 581, 3317-3321.
[Hambourger 2008] Hambourger, M.; Gervaldo, M.; Svedruzic, D.; King, P.W.; Gust, D.; Ghirardi, M.; Moore, A.L.; Moore, T.A. [FeFe]-hydrogenase-catalyzed H2 production in a photoelectrochemical biofuel cell (2008), J. Am. Chem. Soc., 130, 2015-2022.
[Vogt 2008] Vogt, S.; Lyon, E.J.; Shima, S.; Thauer, R.K. The exchange activities of [Fe] hydrogenase (iron-sulfur-cluster-free hydrogenase) from methanogenic archaea in comparison with the exchange activities of [FeFe] and [NiFe] hydrogenases (2008), J. Biol. Inorg. Chem., 13, 97-106.
[Bhosale 2007] Bhosale, S.H.; Pant, A.; Khan, M.I. Purification and characterization of putative alkaline [Ni-Fe] hydrogenase from unicellular marine green alga, Tetraselmis kochinensis NCIM 1605 (2007), Microbiol. Res., 164, 131-137.
[Shima 2008] Shima, S.; Pilak, O.; Vogt, S.; Schick, M.; Stagni, M.S.; Meyer-Klaucke, W.; Warkentin, E.; Thauer, R.K.; Ermler, U. The crystal structure of [Fe]-hydrogenase reveals the geometry of the active site (2008), Science, 321, 572-575.
[Dias 2008] Dias, A.V.; Mulvihill, C.M.; Leach, M.R.; Pickering, I.J.; George, G.N.; Zamble, D.B. Structural and biological analysis of the metal sites of Escherichia coli hydrogenase accessory protein HypB (2008), Biochemistry, 47, 11981-11991.
[Stripp 2009] Stripp, S.; Sanganas, O.; Happe, T.; Haumann, M. The structure of the active site H-cluster of [FeFe] hydrogenase from the green alga Chlamydomonas reinhardtii studied by X-ray absorption spectroscopy (2009), Biochemistry, 48, 5042-5049.
[Mulder 2009] Mulder, D.W.; Ortillo, D.O.; Gardenghi, D.J.; Naumov, A.V.; Ruebush, S.S.; Szilagyi, R.K.; Huynh, B.; Broderick, J.B.; Peters, J.W. Activation of HydA(DeltaEFG) requires a preformed [4Fe-4S] cluster (2009), Biochemistry, 48, 6240-6248.
[Bodo 2009] Bodo, G.; Branca, R.M.; Toth, A.; Horvath, D.; Bagyinka, C. Concentration-dependent front velocity of the autocatalytic hydrogenase reaction (2009), Biophys. J., 96, 4976-4983.
[Ichikawa 2009] Ichikawa, K.; Matsumoto, T.; Ogo, S. Critical aspects of [NiFe]hydrogenase ligand composition (2009), Dalton Trans., 22, 4304-4309.
[Green 2009] Green, K.N.; Hess, J.L.; Thomas, C.M.; Darensbourg, M.Y. Resin-bound models of the [FeFe]-hydrogenase enzyme active site and studies of their reactivity (2009), Dalton Trans., 22, 4344-4350.
[Pilet 2009] Pilet, E.; Nicolet, Y.; Mathevon, C.; Douki, T.; Fontecilla-Camps, J.C.; Fontecave, M. The role of the maturase HydG in [FeFe]-hydrogenase active site synthesis and assembly (2009), FEBS Lett., 583, 506-511.
[Hiromoto 2009] Hiromoto, T.; Ataka, K.; Pilak, O.; Vogt, S.; Stagni, M.S.; Meyer-Klaucke, W.; Warkentin, E.; Thauer, R.K.; Shima, S.; Ermler, U. The crystal structure of C176A mutated [Fe]-hydrogenase suggests an acyl-iron ligation in the active site iron complex (2009), FEBS Lett., 583, 585-590.
[Yoon 2009] Yoon, K.S.; Sakai, Y.; Tsukada, N.; Fujisawa, K.; Nishihara, H. Purification and biochemical characterization of a membrane-bound [NiFe]-hydrogenase from a hydrogen-oxidizing, lithotrophic bacterium, Hydrogenophaga sp. AH-24 (2009), FEMS Microbiol. Lett., 290, 114-120.
[Barton 2008] Barton, B.E.; Rauchfuss, T.B. Terminal hydride in [FeFe]-hydrogenase model has lower potential for H2 production than the isomeric bridging hydride (2008), Inorg. Chem., 47, 2261-2263.
[Tye 2008] Tye, J.W.; Darensbourg, M.Y.; Hall, M.B. Refining the active site structure of iron-iron hydrogenase using computational infrared spectroscopy (2008), Inorg. Chem., 47, 2380-2388.
[Stiebritz 2009] Stiebritz, M.T.; Reiher, M. Theoretical study of dioxygen induced inhibition of [FeFe]-hydrogenase (2009), Inorg. Chem., 48, 7127-7140.
[Olsen 2008] Olsen, M.T.; Bruschi, M.; De Gioia, L.; Rauchfuss, T.B.; Wilson, S.R. Nitrosyl derivatives of diiron(I) dithiolates mimic the structure and Lewis acidity of the [FeFe]-hydrogenase active site (2008), J. Am. Chem. Soc., 130, 12021-12030.
[Parkin 2008] Parkin, A.; Goldet, G.; Cavazza, C.; Fontecilla-Camps, J.C.; Armstrong, F.A. The difference a Se makes? Oxygen-tolerant hydrogen production by the [NiFeSe]-hydrogenase from Desulfomicrobium baculatum (2008), J. Am. Chem. Soc., 130, 13410-13416.
[Shaw 2009] Shaw, A.J.; Hogsett, D.A.; Lynd, L.R. Identification of the [FeFe]-hydrogenase responsible for hydrogen generation in Thermoanaerobacterium saccharolyticum and demonstration of increased ethanol yield via hydrogenase knockout (2009), J. Bacteriol., 191, 6457-6464.
[Saggu 2009] Saggu, M.; Zebger, I.; Ludwig, M.; Lenz, O.; Friedrich, B.; Hildebrandt, P.; Lendzian, F. Spectroscopic insights into the oxygen-tolerant membrane-associated [NiFe] hydrogenase of Ralstonia eutropha H16 (2009), J. Biol. Chem., 284, 16264-16276.
[Ludwig 2009] Ludwig, M.; Schubert, T.; Zebger, I.; Wisitruangsakul, N.; Saggu, M.; Strack, A.; Lenz, O.; Hildebrandt, P.; Friedrich, B. Concerted action of two novel auxiliary proteins in assembly of the active site in a membrane-bound [NiFe] hydrogenase (2009), J. Biol. Chem., 284, 2159-2168.
[Nishimura 2009] Nishimura, H.; Sako, Y. Purification and characterization of the oxygen-thermostable hydrogenase from the aerobic hyperthermophilic archaeon Aeropyrum camini (2009), J. Biosci. Bioeng., 108, 299-303.
[Kuchenreuther 2009] Kuchenreuther, J.M.; Stapleton, J.A.; Swartz, J.R. Tyrosine, cysteine, and S-adenosyl methionine stimulate in vitro [FeFe] hydrogenase activation (2009), PLoS ONE, 4, e7565.
[Nishimura 2010] Nishimura, H.; Kitano, Y.; Inoue, T.; Nomura, K.; Sako, Y. Purification and characterization of membrane-associated hydrogenase from the deep-sea epsilonproteobacterium Hydrogenimonas thermophila (2010), Biosci. Biotechnol. Biochem., 74, 1624-1630.
[Constant 2010] Constant, P.; Chowdhury, S.P.; Pratscher, J.; Conrad, R. Streptomycetes contributing to atmospheric molecular hydrogen soil uptake are widespread and encode a putative high-affinity [NiFe]-hydrogenase (2010), Environ. Microbiol., 12, 821-829.
[Cracknell 2009] Cracknell, J.A.; Wait, A.F.; Lenz, O.; Friedrich, B.; Armstrong, F.A. A kinetic and thermodynamic understanding of O2 tolerance in [NiFe]-hydrogenases (2009), Proc. Natl. Acad. Sci. USA, 106, 20681-20686.
[Flanagan 2016] Flanagan, L.A.; Wright, J.J.; Roessler, M.M.; Moir, J.W.; Parkin, A. Re-engineering a NiFe hydrogenase to increase the H2 production bias while maintaining native levels of O2 tolerance (2016), Chem. Commun. (Camb.), 52, 9133-9136 .
[Pinske 2015] Pinske, C.; Jaroschinsky, M.; Linek, S.; Kelly, C.L.; Sargent, F.; Sawers, R.G. Physiology and bioenergetics of [NiFe]-hydrogenase 2-catalyzed H2-consuming and H2-producing reactions in Escherichia coli (2015), J. Bacteriol., 197, 296-306 .
[Loeffler 2019] Loeffler, M.; Kuemmel, S.; Vogt, C.; Richnow, H.H. H2 kinetic isotope fractionation superimposed by equilibrium isotope fractionation during hydrogenase activity of D. vulgaris strain Miyazaki (2019), Front. Microbiol., 10, 1545 .